A hypothetical model for the regulation of dipeptide utilization in S
Genomewide Screen Reveals a Wide Regulatory Network for Di/Tripeptide Utilization in Saccharomyces cerevisiae. Houjian Cai, et al. Genetics. 2006 Mar;172(3):1459-1476. PMC1456296, F6

A hypothetical model for the regulation of dipeptide utilization in S. cerevisiae. The proteins with clear background represent those that have been reported previously to be involved in PTR2 regulation. The shaded background represents those proteins that have been determined in this study. The SPS protein complex (Ssy1p-Ptr3p-Ssy5p) is an amino acid sensor, which leads to a cleavage of the N-terminal of Stp2p. The activated form of Stp2p is localized to the nucleus and regulates PTR2 expression. In addition, Dal81p synergistically regulates PTR2 expression together with Stp2p. Other proteins, Rpn4p, a positive regulator, and Cup9p, a negative regulator, bind at the PTR2 promoter region and are also involved in PTR2 transcription. The stability of Rpn4p is modulated by Ubr2p and Ubc2p and the stability of Cup9p by Ptr1p, Ubc2p, and Ubc4p via the ubiquitination pathway. Binding of N-end rule dipeptides to Ptr1p/Ubr1p results in ubiquitin-mediated degradation of Cup9p. Ubr2p competes with Ptr1p for the degradation of Cup9p. Arp5p, Arp8p, Ies6p, and Taf14p (components of the INO80 complex) together with Eaf3p possibly negatively regulate PTR2 transcription via repressing the acetylation of histones in the PTR2 coding region. The transcription of PTR2 is negatively regulated by a RNA polymerase mediator protein complex, which includes Ssn2p, Ssn3p, Ssn8p, and Srb8p. Thp1p might be involved in the translocation of PTR2 mRNA from the nucleus to the cytosol. The interaction between Kem1p and Pat1p is potentially involved in the degradation of PTR2 mRNA. Dipeptide utilization is also modulated by the Ptr2p trafficking system; Srn2p, Vps36p, and Snf7p represent components of ESCRT-I, -II, and -III, together with Vps8p and Eaf7p, which appear to regulate Ptr2p internalization from the endosome to the vacuole. In addition, Npr1 and Lst4p are also involved in Ptr2p trafficking and affect the retention of Ptr2p in the plasma membrane.

Text mining of the figure suggests these Homo sapiens genes: PRNP, KITLG, PDZK1IP1
